# PPM
Organism: Homo sapiens
Source: Phosphatome, fold

Members (20):
1. ILKAP, PDP1, PDP2, PHLPP1, PHLPP2, PP2D1, PPM1A, PPM1B, PPM1D, PPM1E, PPM1F, PPM1G, PPM1H, PPM1J, PPM1K, PPM1L, PPM1M, PPM1N, PPTC7, TAB1